Equation: dUMP + (6R)-5,10-methylene-5,6,7,8-tetrahydrofolate = 7,8-dihydrofolate + dTMP
Participants:
- dUMP [dUMP(2−)]: CHEBI:246422; formula C9H11N2O8P, charge -2; SMILES O=c1ccn([C@H]2C[C@H](O)[C@@H](COP(=O)([O-])[O-])O2)c(=O)[nH]1
- (6R)-5,10-methylene-5,6,7,8-tetrahydrofolate [(6R)-5,10-methylenetetrahydrofolate(2−)]: CHEBI:15636; formula C20H21N7O6, charge -2; SMILES Nc1nc2c(c(=O)[nH]1)N1CN(c3ccc(C(=O)N[C@@H](CCC(=O)[O-])C(=O)[O-])cc3)C[C@H]1CN2
- 7,8-dihydrofolate [dihydrofolate(2−)]: CHEBI:57451; formula C19H19N7O6, charge -2; SMILES Nc1nc2c(c(=O)[nH]1)N=C(CNc1ccc(C(=O)N[C@@H](CCC(=O)[O-])C(=O)[O-])cc1)CN2
- dTMP [dTMP(2−)]: CHEBI:63528; formula C10H13N2O8P, charge -2; SMILES Cc1cn([C@H]2C[C@H](O)[C@@H](COP(=O)([O-])[O-])O2)c(=O)[nH]c1=O
Reaction SMILES (left to right): O=C1C=CN([C@H]2C[C@H](O)[C@@H](COP(=O)([O-])[O-])O2)C(=O)N1.[H][C@]12CNC3=C(C(=O)NC(N)=N3)N1CN(C1=CC=C(C(=O)N[C@@H](CCC(=O)[O-])C(=O)[O-])C=C1)C2>>NC1=NC2=C(N=C(CNC3=CC=C(C(=O)N[C@@H](CCC(=O)[O-])C(=O)[O-])C=C3)CN2)C(=O)N1.CC1=CN([C@H]2C[C@H](O)[C@@H](COP(=O)([O-])[O-])O2)C(=O)NC1=O
Status: approved, chemically balanced.

Enzymes curated in Swiss-Prot (446 proteins, 441 organisms):
- Escherichia coli (strain K12): thyA (P0A884; experimental; PMID:2223754, PMID:3286637, PMID:9826509)
- Escherichia phage T5 (Enterobacteria phage T5): thy (Q6QGJ5; experimental; PMID:3973984)
- Homo sapiens (Human): TYMS (P04818; physiological direction left-to-right; experimental; PMID:11278511)
- Mycobacterium tuberculosis (strain ATCC 25618 / H37Rv): thyA (P9WFR9; experimental; PMID:18493582)
- Plasmodium vivax: (O02604; experimental; PMID:16135570)
- Saccharomyces cerevisiae (strain ATCC 204508 / S288c) (Baker's yeast): CDC21 (P06785; experimental; PMID:7028756)
- Acanthamoeba polyphaga mimivirus (APMV): MIMI_R497 (Q5UQG3)
- Acholeplasma laidlawii (strain PG-8A): thyA (A9NG27; by sequence model)
- Acidovorax sp. (strain JS42): thyA (A1W5A4; by sequence model)
- Acinetobacter baumannii (strain AB0057): thyA (B7I4U0; by sequence model)
- Acinetobacter baumannii (strain AB307-0294): thyA (B7H0P4; by sequence model)
- Acinetobacter baylyi (strain ATCC 33305 / BD413 / ADP1): thyA (Q6FER7; by sequence model)
- Actinobacillus succinogenes (strain ATCC 55618 / DSM 22257 / CCUG 43843 / 130Z): thyA (A6VMA0; by sequence model)
- Aeromonas hydrophila subsp. hydrophila (strain ATCC 7966 / DSM 30187 / BCRC 13018 / CCUG 14551 / JCM 1027 / KCTC 2358 / NCIMB 9240 / NCTC 8049): thyA (A0KG32; by sequence model)
- Aeromonas salmonicida (strain A449): thyA (A4SIW7; by sequence model)
- Afipia carboxidovorans (strain ATCC 49405 / DSM 1227 / KCTC 32145 / OM5) (Oligotropha carboxidovorans): thyA (B6JB67; by sequence model)
- Agaricus bisporus (White button mushroom): tms1 (Q9P4T7)
- Agrobacterium fabrum (strain C58 / ATCC 33970) (Agrobacterium tumefaciens (strain C58)): thyA (Q8UDS3; by sequence model)
- Albidiferax ferrireducens (strain ATCC BAA-621 / DSM 15236 / T118) (Rhodoferax ferrireducens): thyA (Q21U56; by sequence model)
- Alcanivorax borkumensis (strain ATCC 700651 / DSM 11573 / NCIMB 13689 / SK2): thyA (Q0VM06; by sequence model)
- Aliivibrio fischeri (strain ATCC 700601 / ES114) (Vibrio fischeri): thyA (Q5E7P1; by sequence model)
- Alkalilimnicola ehrlichii (strain ATCC BAA-1101 / DSM 17681 / MLHE-1): thyA (Q0ABR1; by sequence model)
- Anoxybacillus flavithermus (strain DSM 21510 / WK1): thyA (B7GI39; by sequence model)
- Arabidopsis thaliana (Mouse-ear cress): THY-1 (Q05762); THY-2 (Q05763)
- Aromatoleum aromaticum (strain DSM 19018 / LMG 30748 / EbN1) (Azoarcus sp. (strain EbN1)): thyA (Q5P233; by sequence model)
- Arthrobacter sp. (strain FB24): thyA (A0JZC7; by sequence model)
- Ascaris suum (Pig roundworm) (Ascaris lumbricoides): (O96650)
- Aster yellows witches'-broom phytoplasma (strain AYWB): thyA (Q2NJ46; by sequence model)
- Azoarcus olearius: thyA (A1KAF7; by sequence model)
- Azotobacter vinelandii (strain DJ / ATCC BAA-1303): thyA (C1DK16; by sequence model)
- Bacillus amyloliquefaciens (Bacillus velezensis): thyA1 (O30397; by sequence model); thyA2 (P54081; by sequence model)
- Bacillus anthracis: thyA (Q81R23; by sequence model)
- Bacillus atrophaeus: thyA (O30394; by sequence model)
- Bacillus cereus (strain ATCC 10987 / NRS 248): thyA (Q738X7; by sequence model)
- Bacillus cereus (strain ATCC 14579 / DSM 31 / CCUG 7414 / JCM 2152 / NBRC 15305 / NCIMB 9373 / NCTC 2599 / NRRL B-3711): thyA (Q81E05; by sequence model)
- Bacillus cereus (strain ZK / E33L): thyA (Q63BV5; by sequence model)
- Bacillus cytotoxicus (strain DSM 22905 / CIP 110041 / 391-98 / NVH 391-98): thyA (A7GP90; by sequence model)
- Bacillus licheniformis: thyA (Q59212; by sequence model)
- Bacillus licheniformis (strain ATCC 14580 / DSM 13 / JCM 2505 / CCUG 7422 / NBRC 12200 / NCIMB 9375 / NCTC 10341 / NRRL NRS-1264 / Gibson 46): thyA (Q65J44; by sequence model)
- Bacillus mojavensis: thyA (Q9ANR7; by sequence model)
- Bacillus phage phi3T (Bacteriophage phi-3T): thyP3 (P07606)
- Bacillus pumilus (strain SAFR-032): thyA (A8FEB9; by sequence model)
- Bacillus spizizenii (strain ATCC 23059 / NRRL B-14472 / W23) (Bacillus subtilis subsp. spizizenii): thyA1 (E0TVT6; by sequence model); thyA2 (E0U0H8; by sequence model)
- Bacillus subtilis (strain 168): thyA1 (P0CI79; by sequence model); thyA2 (P11044; by sequence model)
- Bacillus subtilis subsp. natto: thyA (Q5D189; by sequence model)
- Bacillus thuringiensis (strain Al Hakam): thyA (A0RDL9; by sequence model)
- Bacillus thuringiensis subsp. konkukian (strain 97-27): thyA (Q6HJC7; by sequence model)
- Bacillus velezensis (strain DSM 23117 / BGSC 10A6 / LMG 26770 / FZB42) (Bacillus amyloliquefaciens subsp. plantarum): thyA (A7Z5T3; by sequence model)
- Bacteroides fragilis (strain ATCC 25285 / DSM 2151 / CCUG 4856 / JCM 11019 / LMG 10263 / NCTC 9343 / Onslow / VPI 2553 / EN-2): thyA (Q5L9L6; by sequence model)
- Bacteroides fragilis (strain YCH46): thyA (Q64PV5; by sequence model)
- Bacteroides thetaiotaomicron (strain ATCC 29148 / DSM 2079 / JCM 5827 / CCUG 10774 / NCTC 10582 / VPI-5482 / E50): thyA (Q8A639; by sequence model)
- Bartonella bacilliformis (strain ATCC 35685 / KC583 / Herrer 020/F12,63): thyA (A1UTA5; by sequence model)
- Bartonella henselae (strain ATCC 49882 / DSM 28221 / CCUG 30454 / Houston 1) (Rochalimaea henselae): thyA (Q6G2S8; by sequence model)
- Bartonella quintana (strain Toulouse) (Rochalimaea quintana): thyA (Q6FZ91; by sequence model)
- Bartonella tribocorum (strain DSM 28219 / CCUG 45778 / CIP 105476 / IBS 506): thyA (A9IW82; by sequence model)
- Baumannia cicadellinicola subsp. Homalodisca coagulata: thyA (Q1LSU0; by sequence model)
- Bdellovibrio bacteriovorus (strain ATCC 15356 / DSM 50701 / NCIMB 9529 / HD100): thyA (Q6MID2; by sequence model)
- Bifidobacterium longum (strain NCC 2705): thyA (Q8G3T9; by sequence model)
- Bordetella bronchiseptica (strain ATCC BAA-588 / NCTC 13252 / RB50) (Alcaligenes bronchisepticus): thyA (Q7WP13; by sequence model)
- Bordetella parapertussis (strain 12822 / ATCC BAA-587 / NCTC 13253): thyA (Q7W1A9; by sequence model)
- Bordetella pertussis (strain Tohama I / ATCC BAA-589 / NCTC 13251): thyA (Q7VUE3; by sequence model)
- Bos taurus (Bovine): TYMS (Q2TA32; physiological direction left-to-right; by similarity)
- Brachyspira hyodysenteriae (strain ATCC 49526 / WA1): thyA (C0QWM9; by sequence model)
- Bradyrhizobium diazoefficiens (strain JCM 10833 / BCRC 13528 / IAM 13628 / NBRC 14792 / USDA 110): thyA (Q89G35; by sequence model)
- Bradyrhizobium sp. (strain BTAi1 / ATCC BAA-1182): thyA (A5EPD3; by sequence model)
- Bradyrhizobium sp. (strain ORS 278): thyA (A4YZC4; by sequence model)
- Brevibacillus brevis (strain 47 / JCM 6285 / NBRC 100599): thyA (C0ZI91; by sequence model)
- Brucella abortus (strain 2308): thyA (Q2YS22; by sequence model)
- Brucella abortus biovar 1 (strain 9-941): thyA (Q57CA9; by sequence model)
- Brucella anthropi (strain ATCC 49188 / DSM 6882 / CCUG 24695 / JCM 21032 / LMG 3331 / NBRC 15819 / NCTC 12168 / Alc 37) (Ochrobactrum anthropi): thyA (A6WZV4; by sequence model)
- Brucella canis (strain ATCC 23365 / NCTC 10854 / RM-666): thyA (A9M657; by sequence model)
- Brucella melitensis biotype 1 (strain ATCC 23456 / CCUG 17765 / NCTC 10094 / 16M): thyA (P67042; by sequence model)
- Brucella melitensis biotype 2 (strain ATCC 23457): thyA (C0RE38; by sequence model)
- Brucella ovis (strain ATCC 25840 / 63/290 / NCTC 10512): thyA (A5VRE7; by sequence model)
- Brucella suis (strain ATCC 23445 / NCTC 10510): thyA (B0CHI7; by sequence model)
- Brucella suis biovar 1 (strain 1330): thyA (P67043; by sequence model)
- Buchnera aphidicola subsp. Acyrthosiphon pisum (strain 5A): thyA (B8D9L8; by sequence model)
- Buchnera aphidicola subsp. Acyrthosiphon pisum (strain APS) (Acyrthosiphon pisum symbiotic bacterium): thyA (P57515; by sequence model)
- Buchnera aphidicola subsp. Acyrthosiphon pisum (strain Tuc7): thyA (B8D7X0; by sequence model)
- Buchnera aphidicola subsp. Baizongia pistaciae (strain Bp): thyA (P59427; by sequence model)
- Buchnera aphidicola subsp. Schizaphis graminum (strain Sg): thyA (Q8K9C3; by sequence model)
- Candida albicans (strain SC5314 / ATCC MYA-2876) (Yeast): TMP1 (P12461)
- Caulobacter vibrioides (strain ATCC 19089 / CIP 103742 / CB 15) (Caulobacter crescentus): thyA (Q9A6H0; by sequence model)
- Cereibacter sphaeroides (strain ATCC 17023 / DSM 158 / JCM 6121 / CCUG 31486 / LMG 2827 / NBRC 12203 / NCIMB 8253 / ATH 2.4.1.) (Rhodobacter sphaeroides): thyA (Q3J0W9; by sequence model)
- Cereibacter sphaeroides (strain ATCC 17025 / ATH 2.4.3) (Rhodobacter sphaeroides): thyA (A4WQT6; by sequence model)
- Cereibacter sphaeroides (strain ATCC 17029 / ATH 2.4.9) (Rhodobacter sphaeroides): thyA (A3PLD1; by sequence model)
- Chelativorans sp. (strain BNC1): thyA (Q11HI0; by sequence model)
- Christiangramia forsetii (strain DSM 17595 / CGMCC 1.15422 / KT0803) (Gramella forsetii): thyA (A0LY29; by sequence model)
- Chromobacterium violaceum (strain ATCC 12472 / DSM 30191 / JCM 1249 / CCUG 213 / NBRC 12614 / NCIMB 9131 / NCTC 9757 / MK): thyA (Q7NZ95; by sequence model)
- Chromohalobacter israelensis (strain ATCC BAA-138 / DSM 3043 / CIP 106854 / NCIMB 13768 / 1H11) (Chromohalobacter salexigens): thyA (Q1QUD9; by sequence model)
- Citrobacter koseri (strain ATCC BAA-895 / CDC 4225-83 / SGSC4696): thyA (A8AP42; by sequence model)
- Clostridium acetobutylicum (strain ATCC 824 / DSM 792 / JCM 1419 / IAM 19013 / LMG 5710 / NBRC 13948 / NRRL B-527 / VKM B-1787 / 2291 / W): thyA (Q97EV3; by sequence model)
- Clostridium beijerinckii (strain ATCC 51743 / NCIMB 8052) (Clostridium acetobutylicum): thyA (A6M378; by sequence model)
- Colwellia psychrerythraea (strain 34H / ATCC BAA-681) (Vibrio psychroerythus): thyA (Q47Y31; by sequence model)
- Corynebacterium aurimucosum (strain ATCC 700975 / DSM 44827 / CIP 107346 / CN-1) (Corynebacterium nigricans): thyA (C3PEY5; by sequence model)
- Corynebacterium diphtheriae (strain ATCC 700971 / NCTC 13129 / Biotype gravis): thyA (Q6NIF2; by sequence model)
- Corynebacterium efficiens (strain DSM 44549 / YS-314 / AJ 12310 / JCM 11189 / NBRC 100395): thyA (Q8FR47; by sequence model)
- Corynebacterium glutamicum (strain ATCC 13032 / DSM 20300 / JCM 1318 / BCRC 11384 / CCUG 27702 / LMG 3730 / NBRC 12168 / NCIMB 10025 / NRRL B-2784 / 534): thyA (Q8NS38; by sequence model)
- Corynebacterium glutamicum (strain R): thyA (A4QCI7; by sequence model)
- Corynebacterium jeikeium (strain K411): thyA (Q4JX59; by sequence model)
- Coxiella burnetii (strain Dugway 5J108-111): thyA (A9KF61; by sequence model)
- Coxiella burnetii (strain RSA 331 / Henzerling II): thyA (A9N980; by sequence model)
- Coxiella burnetii (strain RSA 493 / Nine Mile phase I): thyA (Q83BG2; by sequence model)
- Crithidia fasciculata: (Q23695)
- Cronobacter sakazakii (strain ATCC BAA-894) (Enterobacter sakazakii): thyA (A7MR31; by sequence model)
- Cryptococcus deneoformans (strain B-3501A) (Cryptococcus neoformans var. neoformans serotype D): TMP1 (P0CS13)
- Cryptococcus deneoformans (strain JEC21 / ATCC MYA-565) (Cryptococcus neoformans var. neoformans serotype D): TMP1 (P0CS12)
- Cupriavidus metallidurans (strain ATCC 43123 / DSM 2839 / NBRC 102507 / CH34) (Ralstonia metallidurans): thyA (Q1LK81; by sequence model)
- Cupriavidus necator (strain ATCC 17699 / DSM 428 / KCTC 22496 / NCIMB 10442 / H16 / Stanier 337) (Ralstonia eutropha): thyA (Q0K889; by sequence model)
- Cutibacterium acnes (strain DSM 16379 / KPA171202) (Propionibacterium acnes): thyA (Q6A761; by sequence model)
- Cytophaga hutchinsonii (strain ATCC 33406 / DSM 1761 / CIP 103989 / NBRC 15051 / NCIMB 9469 / D465): thyA (Q11VK5; by sequence model)
- Daucus carota (Wild carrot): (P45350)
- Dechloromonas aromatica (strain RCB): thyA (Q47II1; by sequence model)
- Deinococcus deserti (strain DSM 17065 / CIP 109153 / LMG 22923 / VCD115): thyA (C1D070; by sequence model)
- Dichelobacter nodosus (strain VCS1703A): thyA (A5EVG5; by sequence model)
- Drosophila melanogaster (Fruit fly): Ts (O76511)
- Ectopseudomonas mendocina (strain ymp) (Pseudomonas mendocina): thyA (A4Y044; by sequence model)
- Edwardsiella ictaluri (strain 93-146): thyA (C5BH86; by sequence model)
- Encephalitozoon cuniculi (strain GB-M1) (Microsporidian parasite): TS-1 (O62584); TS-3 (Q8SRG2)
- Enterobacter sp. (strain 638): thyA (A4WE03; by sequence model)
- Enterobacteria phage T4 (Bacteriophage T4): TD (P00471)
- Enterococcus faecalis (strain ATCC 700802 / V583): thyA (Q834R3; by sequence model)
- Equine herpesvirus 2 (strain 86/87) (EHV-2): 70 (Q89940)
- Escherichia coli (strain 55989 / EAEC): thyA (B7LF04; by sequence model)
- Escherichia coli (strain ATCC 8739 / DSM 1576 / NBRC 3972 / NCIMB 8545 / WDCM 00012 / Crooks): thyA (B1IU17; by sequence model)
- Escherichia coli (strain K12 / MC4100 / BW2952): thyA (C4ZZX9; by sequence model)
- Escherichia coli (strain UTI89 / UPEC): thyA (Q1R7I6; by sequence model)
- Escherichia coli O127:H6 (strain E2348/69 / EPEC): thyA (B7UHP4; by sequence model)
- Escherichia coli O139:H28 (strain E24377A / ETEC): thyA (A7ZQT3; by sequence model)
- Escherichia coli O157:H7: thyA (P0A886; by sequence model)
- Escherichia coli O17:K52:H18 (strain UMN026 / ExPEC): thyA (B7N759; by sequence model)
- Escherichia coli O1:K1 / APEC: thyA (A1AF39; by sequence model)
- Escherichia coli O45:K1 (strain S88 / ExPEC): thyA (B7MLH3; by sequence model)
- Escherichia coli O6:H1 (strain CFT073 / ATCC 700928 / UPEC): thyA (P0A885; by sequence model)
- Escherichia coli O6:K15:H31 (strain 536 / UPEC): thyA (Q0TE05; by sequence model)
- Escherichia coli O7:K1 (strain IAI39 / ExPEC): thyA (B7NVX2; by sequence model)
- Escherichia coli O8 (strain IAI1): thyA (B7LY83; by sequence model)
- Escherichia coli O81 (strain ED1a): thyA (B7MZC6; by sequence model)
- Escherichia coli O9:H4 (strain HS): thyA (A8A3W0; by sequence model)
- Escherichia fergusonii (strain ATCC 35469 / DSM 13698 / CCUG 18766 / IAM 14443 / JCM 21226 / LMG 7866 / NBRC 102419 / NCTC 12128 / CDC 0568-73): thyA (B7LNI2; by sequence model)
- Exiguobacterium sp. (strain ATCC BAA-1283 / AT1b): thyA (C4L1C9; by sequence model)
- Flavobacterium johnsoniae (strain ATCC 17061 / DSM 2064 / JCM 8514 / BCRC 14874 / CCUG 350202 / NBRC 14942 / NCIMB 11054 / UW101) (Cytophaga johnsonae): thyA (A5FJV8; by sequence model)
- Flavobacterium psychrophilum (strain ATCC 49511 / DSM 21280 / CIP 103535 / JIP02/86): thyA (A6GWH3; by sequence model)
- Francisella philomiragia subsp. philomiragia (strain ATCC 25017 / CCUG 19701 / FSC 153 / O#319-036): thyA (B0TYI1; by sequence model)
- Francisella tularensis subsp. holarctica (strain FTNF002-00 / FTA): thyA (A7NB78; by sequence model)
- Francisella tularensis subsp. holarctica (strain LVS): thyA (Q2A486; by sequence model)
- Francisella tularensis subsp. holarctica (strain OSU18): thyA (Q0BMM0; by sequence model)
- Francisella tularensis subsp. novicida (strain ATCC 15482 / CCUG 33449 / U112): thyA (A0Q7B4; by sequence model)
- Francisella tularensis subsp. tularensis (strain FSC 198): thyA (Q14H07; by sequence model)
- Francisella tularensis subsp. tularensis (strain SCHU S4 / Schu 4): thyA (Q5NFK5; by sequence model)
- Francisella tularensis subsp. tularensis (strain WY96-3418): thyA (A4IXE8; by sequence model)
- Fusobacterium nucleatum subsp. nucleatum (strain ATCC 25586 / DSM 15643 / BCRC 10681 / CIP 101130 / JCM 8532 / KCTC 2640 / LMG 13131 / VPI 4355): thyA (Q8RGP6; by sequence model)
- Geobacillus kaustophilus (strain HTA426): thyA (Q5KZ25; by sequence model)
- Geobacillus sp. (strain WCH70): thyA (C5DAR2; by sequence model)
- Geobacillus thermodenitrificans (strain NG80-2): thyA (A4INY1; by sequence model)
- Gillisella ampelina (strain ATCC BAA-846 / DSM 112012 / S4) (Agrobacterium vitis): thyA (B9JXQ5; by sequence model)
- Glaesserella parasuis serovar 5 (strain SH0165) (Haemophilus parasuis): thyA (B8F6S2; by sequence model)
- Glycine max (Soybean) (Glycine hispida): (P51820)
- Haemophilus ducreyi (strain 35000HP / ATCC 700724): thyA (Q7VMH2; by sequence model)
- Haemophilus influenzae (strain 86-028NP): thyA (Q4QM04; by sequence model)
- Haemophilus influenzae (strain ATCC 51907 / DSM 11121 / KW20 / Rd): thyA (P44420; by sequence model)
- Haemophilus influenzae (strain PittEE): thyA (A5UDH0; by sequence model)
- Haemophilus influenzae (strain PittGG): thyA (A5UI47; by sequence model)
- Hahella chejuensis (strain KCTC 2396): thyA (Q2SA17; by sequence model)
- Halalkalibacterium halodurans (strain ATCC BAA-125 / DSM 18197 / FERM 7344 / JCM 9153 / C-125) (Bacillus halodurans): thyA (Q9K7B5; by sequence model)
- Haloferax volcanii (Halobacterium volcanii): thyA (Q9UWQ5; by sequence model)
- Halorhodospira halophila (strain DSM 244 / SL1) (Ectothiorhodospira halophila (strain DSM 244 / SL1)): thyA (A1WYP9; by sequence model)
- Hamiltonella defensa subsp. Acyrthosiphon pisum (strain 5AT): thyA (C4K7G3; by sequence model)
- Herpesvirus ateles: TS (P12462)
- Histophilus somni (strain 129Pt) (Haemophilus somnus): thyA (Q0I563; by sequence model)
- Histophilus somni (strain 2336) (Haemophilus somnus): thyA (B0UWT7; by sequence model)
- Human herpesvirus 8 type P (isolate GK18) (HHV-8) (Kaposi's sarcoma-associated herpesvirus): 70 (P90463)
- Hydrogenovibrio crunogenus (strain DSM 25203 / XCL-2) (Thiomicrospira crunogena): thyA (Q31I55; by sequence model)
- Hyphomonas neptunium (strain ATCC 15444): thyA (Q0C504; by sequence model)
- Idiomarina loihiensis (strain ATCC BAA-735 / DSM 15497 / L2-TR): thyA (Q5R064; by sequence model)
- Invertebrate iridescent virus 6 (IIV-6) (Chilo iridescent virus): IIV6-225R (Q9WBI3)
- Kineococcus radiotolerans (strain ATCC BAA-149 / DSM 14245 / SRS30216): thyA (A6WGF9; by sequence model)
- Klebsiella pneumoniae subsp. pneumoniae (strain ATCC 700721 / MGH 78578): thyA (A6TDG3; by sequence model)
- Lacticaseibacillus casei (Lactobacillus casei): thyA (P00469; by sequence model)
- Lacticaseibacillus paracasei (strain ATCC 334 / BCRC 17002 / CCUG 31169 / CIP 107868 / KCTC 3260 / NRRL B-441) (Lactobacillus paracasei): thyA (Q039F7; by sequence model)
- Lactiplantibacillus plantarum (strain ATCC BAA-793 / NCIMB 8826 / WCFS1) (Lactobacillus plantarum): thyA (Q88W05; by sequence model)
- Lactobacillus acidophilus (strain ATCC 700396 / NCK56 / N2 / NCFM): thyA (Q5FKL6; by sequence model)
- Lactobacillus delbrueckii subsp. bulgaricus (strain ATCC 11842 / DSM 20081 / BCRC 10696 / JCM 1002 / NBRC 13953 / NCIMB 11778 / NCTC 12712 / WDCM 00102 / Lb 14): thyA (Q1GAP2; by sequence model)
- Lactobacillus delbrueckii subsp. bulgaricus (strain ATCC BAA-365 / Lb-18): thyA (Q04B29; by sequence model)
- Lactobacillus gasseri (strain ATCC 33323 / DSM 20243 / BCRC 14619 / CIP 102991 / JCM 1131 / KCTC 3163 / NCIMB 11718 / NCTC 13722 / AM63): thyA (Q044A1; by sequence model)
- Lactobacillus helveticus (strain DPC 4571): thyA (A8YUW0; by sequence model)
- Lactobacillus johnsonii (strain CNCM I-12250 / La1 / NCC 533): thyA (Q74IU3; by sequence model)
- Lactococcus lactis subsp. cremoris (strain SK11): thyA (Q02Y43; by sequence model)
- Lactococcus lactis subsp. lactis (strain IL1403) (Streptococcus lactis): thyA (P19368; by sequence model)
- Laribacter hongkongensis (strain HLHK9): thyA (C1D4I5; by sequence model)
- Latilactobacillus sakei subsp. sakei (strain 23K) (Lactobacillus sakei subsp. sakei): thyA (Q38WX8; by sequence model)
- Legionella pneumophila (strain Corby): thyA (A5II41; by sequence model)
- Legionella pneumophila (strain Lens): thyA (Q5WSU5; by sequence model)
- Legionella pneumophila (strain Paris): thyA (Q5X119; by sequence model)
- Legionella pneumophila subsp. pneumophila (strain Philadelphia 1 / ATCC 33152 / DSM 7513): thyA (Q5ZRL3; by sequence model)
- Leifsonia xyli subsp. xyli (strain CTCB07): thyA (Q6AFI0; by sequence model)
- Leishmania amazonensis: (P16126)
- Leishmania major: LmjF06.0860 (P07382)
- Leuconostoc mesenteroides subsp. mesenteroides (strain ATCC 8293 / DSM 20343 / BCRC 11652 / CCM 1803 / JCM 6124 / NCDO 523 / NBRC 100496 / NCIMB 8023 / NCTC 12954 / NRRL B-1118 / 37Y): thyA (Q03YZ8; by sequence model)
- Levilactobacillus brevis (strain ATCC 367 / BCRC 12310 / CIP 105137 / JCM 1170 / LMG 11437 / NCIMB 947 / NCTC 947) (Lactobacillus brevis): thyA (Q03S95; by sequence model)
- Ligilactobacillus salivarius (strain UCC118) (Lactobacillus salivarius): thyA (Q1WU17; by sequence model)
- Limosilactobacillus reuteri (strain DSM 20016) (Lactobacillus reuteri): thyA (A5VJK9; by sequence model)
- Listeria innocua serovar 6a (strain ATCC BAA-680 / CLIP 11262): thyA (Q92AD4; by sequence model)
- Listeria monocytogenes serotype 4a (strain HCC23): thyA (B8DDM8; by sequence model)
- Listeria monocytogenes serotype 4b (strain CLIP80459): thyA (C1KWH4; by sequence model)
- Listeria monocytogenes serotype 4b (strain F2365): thyA (Q71YE1; by sequence model)
- Listeria monocytogenes serovar 1/2a (strain ATCC BAA-679 / EGD-e): thyA (Q8Y626; by sequence model)
- Listeria welshimeri serovar 6b (strain ATCC 35897 / DSM 20650 / CCUG 15529 / CIP 8149 / NCTC 11857 / SLCC 5334 / V8): thyA (A0AJY0; by sequence model)
- Malacoplasma penetrans (strain HF-2) (Mycoplasma penetrans): thyA (Q8EV81; by sequence model)
- Mannheimia succiniciproducens (strain KCTC 0769BP / MBEL55E): thyA (Q65VJ8; by sequence model)
- Marinobacter nauticus (strain ATCC 700491 / DSM 11845 / VT8) (Marinobacter aquaeolei): thyA (A1U3D8; by sequence model)

Enzyme classification: EC 2.1.1.45, thymidylate synthase
Gene Ontology function: GO:0004799 thymidylate synthase activity
Cross-references: M-CSA M0031; Reactome R-HSA-73605.4; EcoCyc THYMIDYLATESYN-RXN; MetaCyc THYMIDYLATESYN-RXN; KEGG R02101
Rhea entry RHEA:12104. (part 1 of 2)
